# yjzC

Organism: Bacillus subtilis 168
Source: DBTBS 4.1

Genes
Genes Synonyms Direction Genome position Function COG ID
yjzC
+ 1204506..1204685

x1177-BAC  

Operon evidence: Genome analysis
Reference: Ogura M, et al. (1997)

Promoters

No Data

Terminator

Terminator sequence Absolute position Position from stop codon Free energy [kcal/mol] Downstream of
AAAAACCCAAAACAATAAATGTTTTGGGTTTTTGGCTTTTTAA
     >>>>>>>>>     <<<<<<<<<
1204697..1204719
12..34
-13.9
yjzC
